A drug

Properties:
Formula: C15H22N2O
Exact mass: 246.1732
Mol weight: 246.35

Efficacy:
Anesthetic

Class:
Neuropsychiatric agent
DG02030  Anesthetics
DG01675  Local anesthetic
DG01673  Amide type local anesthetic

The drug described above: Dexivacaine (USAN/INN)
KEGG drug D03719

Classification:
Drug groups > Neuropsychiatric agent > DG02030  Anesthetics > DG01675  Local anesthetic > DG01673  Amide type local anesthetic

Cross-references:
CAS: 24358-84-7
PubChem: 17397810
LigandBox: D03719
NIKKAJI: J16.719C
